Organism: Rhodobacter capsulatus (strain ATCC BAA-309 / NBRC 16581 / SB1003)

Sub-pathway: IMP from hypoxanthine
Step 1 of 1: Hypoxanthine-guanine phosphoribosyltransferase, gene hpt (RCAP_rcc01790), UniProt P37171, EC 2.4.2.8
  hypoxanthine + 5-phospho-alpha-D-ribose 1-diphosphate => IMP + diphosphate [RHEA:17973]
  guanine + 5-phospho-alpha-D-ribose 1-diphosphate => GMP + diphosphate [RHEA:25424]
  Cofactors: Mg(2+)
  Location: Cytoplasm
  Function: Purine salvage pathway enzyme that catalyzes the transfer of the ribosyl-5-phosphate group from 5-phospho-alpha-D-ribose 1-diphosphate (PRPP) to the N9 position of the 6-oxopurines hypoxanthine and guanine to form the corresponding ribonucleotides IMP (inosine 5'-monophosphate) and GMP (guanosine 5'-monophosphate), with the release of PPi.
  Evidence for the pathway: by similarity

Pathway: IMP biosynthesis via salvage pathway (purine metabolism) in Rhodobacter capsulatus (strain ATCC BAA-309 / NBRC 16581 / SB1003).
